MNXR172912: trans-aconitate 3-methyltransferase

Reaction: S-adenosyl-L-homocysteine + Unknown = (S)-S-adenosyl-L-methionine + mesaconate
Not balanced or not checked.
Compounds:
- S-adenosyl-L-homocysteine (MNXM1102167; chebi:57856), C14H20N6O5S, charge 0, SMILES NC1=NC=NC2=C1N=CN2[C@@H]1O[C@H](CSCC[C@H]([NH3+])C(=O)[O-])[C@@H](O)[C@H]1O
- Unknown (MNXM1104963; sabiorkM:7)
- (S)-S-adenosyl-L-methionine (MNXM1363766; chebi:142094), C15H23N6O5S, charge 1, SMILES C[S@@+](CC[C@H]([NH3+])C(=O)[O-])C[C@H]1O[C@@H](N2C=NC3=C2N=CN=C3N)[C@H](O)[C@@H]1O
- mesaconate (MNXM1371057; chebi:36986), C5H4O4, charge -2, SMILES C/C(=C\C(=O)[O-])C(=O)[O-]
EC numbers: 2.1.1.145 (trans-aconitate 3-methyltransferase)

The same reaction in each source database:
- SABIO-RK 15139: S-Adenosyl-L-methionine + Mesaconate = Unknown + S-Adenosyl-L-homocysteine
